IGHV1-3 (Homo sapiens): relations recorded in Comparative Toxicogenomics Database

IGHV1-3 is affected by capecitabine [PMID 36183961].